Pathway figure: Biological Characteristics of Umbilical Cord Mesenchymal Stem Cells and Its Therapeutic Potential for Hematological Disorders
Paper: Biological Characteristics of Umbilical Cord Mesenchymal Stem Cells and Its Therapeutic Potential for Hematological Disorders. Yufeng Shang, et al. Front Cell Dev Biol. 2021;9:570179. PMC8126649, F1
Possible Homo sapiens genes, matched automatically to the figure's text: CDK6, CDK4, FAS
Possible Mus musculus genes, matched automatically to the figure's text: Cdk6, Cdk4, Cdk2, Fas, Fasl, Myc

Caption: Possible signal pathways of umbilical cord mesenchymal stem cells to hematological tumors. TGFβ, IL6, and IL8 not only arrest cell cycle in Go or G1 phase inhibiting the proliferation of leukemia cells, but also promote apoptosis of leukemia cells. UC-MSCs or their secretions induce lymphoma cell apoptosis by oxidative stress pathway by enhancing SOD activity and decreasing GSH-Px activity. Forced expression of IDO enhance proliferation inhibitory effect on leukemia cells. PGE2 promoting leukemogenesis by inhibiting activity of p53 via cAMP-PKA pathway. SOD, superoxide dismutase; GSH-Px, glutathione peroxidase; IDO, indoleamine 2,3-dioxygenase.
